Increase, Alcohol dehydrogenase
Key event 2045, AOP-Wiki

Level of organisation: Molecular
Downstream events: Increased, Estrogen receptor (ER) activity

Part of:
- Alcohol dehydrogenase leading to reproductive dysfunction (AOP 465, as molecular initiating event)